Mitochondrial pathway: Vitamin A metabolism
Species: Homo sapiens
Database: MitoCarta3.0 (Rath et al. 2021, PMID:33174596)
Parent terms: is a Vitamin metabolism

Members (5):
- AKR1B10 (aldo-keto reductase family 1 member B10)
- BCO2 (beta-carotene oxygenase 2): (inner membrane)
- DHRS4 (dehydrogenase/reductase 4): (matrix)
- RDH13 (retinol dehydrogenase 13): (inner membrane)
- RDH14 (retinol dehydrogenase 14): (membrane)
